# Ornithine decarboxylase antizyme 1 (gene OAZ1, UniProt P54368, HMDBP10709, locus 19p13.3); also called ODC-Az

Organism: Homo sapiens
Type: enzyme
General function: Involved in enzyme inhibitor activity
Specific function: Binds to, and destabilizes, ornithine decarboxylase which is then degraded. Also inhibits cellular uptake of polyamines by inactivating the polyamine uptake transporter. SMAD1/OAZ1/PSMB4 complex mediates the degradation of the CREBBP/EP300 repressor SNIP1
Domains: ODC_AZ (PF02100)

## Associated metabolites
Ornithine (PMID 16916800, 16354653, 15009201); Spermine; Spermidine; Norspermidine; N1-Acetylspermine; Putrescine

## Gene Ontology
Function: enzyme regulator activity; enzyme inhibitor activity; ornithine decarboxylase inhibitor activity

## References
PMID 15057824, PMID 7811704, PMID 9132164, PMID 9426243, PMID 12097147